Ankrah2021 - Genome scale metabolic model of Drosophila gut microbe Lactobacillus plantarum (BioModels MODEL2002040006): Purine metabolism (Guanosine nucleotide biosynthesis)
Organism: Lactiplantibacillus plantarum
7 reactions and 9 genes.

1. IMP dehydrogenase (IMPD), EC 1.1.1.205
   H2O + IMP + NAD+ -> H+ + NADH + Xanthosine 5-phosphate  (cytoplasm)
   Genes: LpDm1_2488 or LpDm1_2328

2. GMP synthase (GMPS2), EC 6.3.5.2
   ATP + L-Glutamine + H2O + Xanthosine 5-phosphate -> AMP + L-Glutamate + GMP + 2 H+ + Diphosphate  (cytoplasm)
   Genes: LpDm1_1600

3. Guanylate kinase (GMP:ATP) (GK1), EC 2.7.4.8
   ATP + GMP -> ADP + GDP  (cytoplasm)
   Genes: LpDm1_1636 or LpDm1_2894

4. Guanylate kinase  GMPdATP (GK2), EC 2.7.4.8
   dATP + GMP -> dADP + GDP  (cytoplasm)
   Genes: LpDm1_1636 or LpDm1_2894

5. Nucleoside-diphosphate kinase (ATP:GDP) (NDPK1), EC 2.7.4.6
   ATP + GDP <-> ADP + GTP  (cytoplasm)
   Genes: LpDm1_2201

6. Ribonucleoside-diphosphate reductase (GDP) (RNDR2), EC 1.17.4.1
   GDP + Reduced thioredoxin -> dGDP + H2O + Oxidized thioredoxin  (cytoplasm)
   Genes: LpDm1_0654 and LpDm1_0826 and LpDm1_0825

7. Nucleoside-diphosphate kinase (ATP:dGDP) (NDPK5), EC 2.7.4.6
   ATP + dGDP <-> ADP + dGTP  (cytoplasm)
   Genes: LpDm1_2201